# 19p13.2
Organism: Homo sapiens
Source: CancerGeneCensus, chr band

Members (5):
- CD209, DNM2, KEAP1, MUC16, SMARCA4